Reaction: 6 NADH + 7 acetyl-CoA + 6 H(+) + 5 H2O2 = a tetradecenoyl-CoA (n-C14:1CoA) + 6 CoA + 5 O2 + 6 NAD(+) + 6 H2O
Mass and charge balanced.
Compounds:
- NADH (MNXM10; chebi:57945), C21H27N7O14P2, charge -2, SMILES NC(=O)C1=CN([C@@H]2O[C@H](COP(=O)([O-])OP(=O)([O-])OC[C@H]3O[C@@H](N4C=NC5=C4N=CN=C5N)[C@H](O)[C@@H]3O)[C@@H](O)[C@H]2O)C=CC1
- acetyl-CoA (MNXM1104266; chebi:57288), C23H34N7O17P3S, charge -4, SMILES CC(=O)SCCNC(=O)CCNC(=O)[C@H](O)C(C)(C)COP(=O)([O-])OP(=O)([O-])OC[C@H]1O[C@@H](N2C=NC3=C2N=CN=C3N)[C@H](O)[C@@H]1OP(=O)([O-])[O-]
- H(+) (MNXM1; mnx:PROTON), H, charge 1, SMILES [H+]
- H2O2 (MNXM732620; chebi:16240), H2O2, charge 0, SMILES [H]OO[H]
- a tetradecenoyl-CoA (n-C14:1CoA) (MNXM2290; metacycM:CPD0-2228), C35H56N7O17P3S, charge -4, SMILES CCCCCCC=CCCCCCC(=O)SCCNC(=O)CCNC(=O)[C@H](O)C(C)(C)COP(=O)([O-])OP(=O)([O-])OC[C@H]1O[C@@H](N2C=NC3=C2N=CN=C3N)[C@H](O)[C@@H]1OP(=O)([O-])[O-]
- CoA (MNXM727276; chebi:57287), C21H32N7O16P3S, charge -4, SMILES CC(C)(COP(=O)([O-])OP(=O)([O-])OC[C@H]1O[C@@H](N2C=NC3=C2N=CN=C3N)[C@H](O)[C@@H]1OP(=O)([O-])[O-])[C@@H](O)C(=O)NCCC(=O)NCCS
- O2 (MNXM735438; chebi:15379), O2, charge 0, SMILES O=O
- NAD(+) (MNXM8; chebi:57540), C21H26N7O14P2, charge -1, SMILES NC(=O)C1=CC=C[N+]([C@@H]2O[C@H](COP(=O)([O-])OP(=O)([O-])OC[C@H]3O[C@@H](N4C=NC5=C4N=CN=C5N)[C@H](O)[C@@H]3O)[C@@H](O)[C@H]2O)=C1
- H2O (WATER; mnx:WATER), H2O, charge 0, SMILES [H]O[H]

The same reaction in each source database:
- BiGG: 7 Acetyl-CoA + 5 Hydrogen peroxide + 6 H+ + 6 Nicotinamide adenine dinucleotide - reduced = 6 Coenzyme A + 6 H2O H2O + 6 Nicotinamide adenine dinucleotide + 5 O2 O2 + Tetradecenoyl-CoA (n-C14:1CoA)

Names: Fatty acid oxidation

Source identifiers: BiGG FAO141p_odd
MetaNetX MNXR99249
